Valine, leucine and isoleucine biosynthesis
Source: KEGG, through Pathway Commons. Organism: Saccharomyces cerevisiae.
Linked maps: Aminoacyl-tRNA biosynthesis; Glycine, serine and threonine metabolism; Pyruvate metabolism; Valine, leucine and isoleucine degradation
The pairs below are inferred automatically from reactions and complexes. Any citations are for those, not for the pair itself.

Relations between its molecules:
Each of alpha-Isopropylmalate, 2-isopropylmaleic acid, 3-Isopropylmalate is consumed under control of LEU1.
L-leucine is consumed under control of BAT1.
2-oxoglutaric acid is consumed under control of BAT1 [PMID 9165094, 11264579, 12269802, 16141215].
alpha-Isopropylmalate is used to produce 2-isopropylmaleic acid.
 2-Oxo-3-hydroxyisovalerate is used to produce (2S)-2-hydroxy-2-methyl-3-oxobutanoic acid, C04272.
(2S)-2-isopropyl-3-oxosuccinic acid is used to produce 3-Isopropylmalate.
L-leucine is used to produce 4-methyl-2-oxopentanoic acid, L-glutamic acid, Leu-tRNA(Leu), adenosine 5'-monophosphate.
C00671 is used to produce C06007.
C04272 is used to produce  2-Oxo-3-hydroxyisovalerate, 3-methyl-2-oxobutanoic acid.
ammonia is used to produce L-threonine.
Each of L-valine, tRNA(Val) is used to produce Val-tRNA(Val), adenosine 5'-monophosphate.
3-methyl-2-oxobutanoic acid is used to produce C04272.
L-threonine is used to produce 2-oxobutanoic acid, ammonia.
Each of L-isoleucine, tRNA(Ile) is used to produce Ile-tRNA(Ile), adenosine 5'-monophosphate.
2-isopropylmaleic acid is used to produce 3-Isopropylmalate, alpha-Isopropylmalate.
(2S)-2-hydroxy-2-methyl-3-oxobutanoic acid is used to produce  2-Oxo-3-hydroxyisovalerate.
D-erythro-3-methylmalic acid is used to produce 2-oxobutanoic acid.
C06007 is used to produce (R)-3-Hydroxy-3-methyl-2-oxopentanoate, C00671.
C06006 is used to produce (R)-3-Hydroxy-3-methyl-2-oxopentanoate, 2-(1-hydroxyethyl)thiamine diphosphate, 2-oxobutanoic acid.
tRNA(Leu) is used to produce Leu-tRNA(Leu), adenosine 5'-monophosphate.
2-oxobutanoic acid is used to produce C06006, L-threonine, thiamine(1+) diphosphate.
2-oxoglutaric acid is used to produce 4-methyl-2-oxopentanoic acid, L-glutamic acid.
pyruvic acid is used to produce 2-(1-hydroxyethyl)thiamine diphosphate.
(R)-3-Hydroxy-3-methyl-2-oxopentanoate is used to produce C06006, C06007.
3-Isopropylmalate is used to produce (2S)-2-isopropyl-3-oxosuccinic acid, 2-isopropylmaleic acid.
thiamine(1+) diphosphate is used to produce 2-(1-hydroxyethyl)thiamine diphosphate, 2-oxobutanoic acid.
2-(1-hydroxyethyl)thiamine diphosphate is used to produce C06006, pyruvic acid, thiamine(1+) diphosphate.
LEU1 controls production of 2-isopropylmaleic acid, 3-Isopropylmalate, alpha-Isopropylmalate.
BAT1 controls production of 4-methyl-2-oxopentanoic acid, L-glutamic acid.
L-leucine reacts with 2-oxoglutaric acid, tRNA(Leu).
ammonia reacts with 2-oxobutanoic acid.
L-valine reacts with tRNA(Val).
Each of carbon dioxide, 2-oxobutanoic acid reacts with 2-(1-hydroxyethyl)thiamine diphosphate.
L-isoleucine reacts with tRNA(Ile).
Each of C06006, pyruvic acid reacts with thiamine(1+) diphosphate.

Genes (2): BAT1, LEU1
Small molecules (33):  2-Oxo-3-hydroxyisovalerate; (2S)-2-hydroxy-2-methyl-3-oxobutanoic acid; (2S)-2-isopropyl-3-oxosuccinic acid; (R)-3-Hydroxy-3-methyl-2-oxopentanoate; 2-(1-hydroxyethyl)thiamine diphosphate; 2-isopropylmaleic acid; 2-oxobutanoic acid; 2-oxoglutaric acid; 3-Isopropylmalate; 3-methyl-2-oxobutanoic acid; 4-methyl-2-oxopentanoic acid; C00671; C04272; C06006; C06007; D-erythro-3-methylmalic acid; Ile-tRNA(Ile); L-glutamic acid; L-isoleucine; L-leucine; L-threonine; L-valine; Leu-tRNA(Leu); Val-tRNA(Val); adenosine 5'-monophosphate; alpha-Isopropylmalate; ammonia; carbon dioxide; pyruvic acid; tRNA(Ile); tRNA(Leu); tRNA(Val); thiamine(1+) diphosphate